Caption: Pyruvate metabolism during disease. Rendering of the KEGG pathway of pyruvate metabolism annotated with the DE transcripts and the microbial complexes from which they originate. Differential expression is represented by the black rectangle around the KEGG Orthology term. Background color for the KEGG orthology term represents the microbial complex of the organism that showed differential expression. The pathway as a whole is up-regulated, but the individual genes are up-regulated in diverse species supporting polymicrobial synergy during periodontitis.
Paper: Comparative Metatranscriptomics of Periodontitis Supports a Common Polymicrobial Shift in Metabolic Function and Identifies Novel Putative Disease-Associated ncRNAs. Nikhil Ram-Mohan, et al. Front Microbiol. 2020;11:482. PMC7160235, F4
Pathway figure: Pyruvate metabolism during disease
